Organism: Methanobrevibacter smithii (strain ATCC 35061 / DSM 861 / OCM 144 / PS)

Member: Probable tRNA sulfurtransferase, gene thiI (Msm_0617), UniProt A5UKU4, EC 2.8.1.4
  [ThiI sulfur-carrier protein]-S-sulfanyl-L-cysteine + a uridine in tRNA + 2 reduced [2Fe-2S]-[ferredoxin] + ATP + H(+) = [ThiI sulfur-carrier protein]-L-cysteine + a 4-thiouridine in tRNA + 2 oxidized [2Fe-2S]-[ferredoxin] + AMP + diphosphate [RHEA:24176]
  [ThiS sulfur-carrier protein]-C-terminal Gly-Gly-AMP + S-sulfanyl-L-cysteinyl-[cysteine desulfurase] + AH2 = [ThiS sulfur-carrier protein]-C-terminal-Gly-aminoethanethioate + L-cysteinyl-[cysteine desulfurase] + A + AMP + 2 H(+) [RHEA:43340]
  Location: Cytoplasm
  Evidence for the pathway: by sequence model

Sub-pathway: 4-methyl-5-(2-phosphoethyl)-thiazole from 5-(2-hydroxyethyl)-4-methylthiazole
Step 1 of 1: Hydroxyethylthiazole kinase, gene thiM (Msm_0916), UniProt A5ULP3, EC 2.7.1.50
  5-(2-hydroxyethyl)-4-methylthiazole + ATP = 4-methyl-5-(2-phosphooxyethyl)-thiazole + ADP + H(+) [RHEA:24212]
  Cofactors: Mg(2+)
  Function: Catalyzes the phosphorylation of the hydroxyl group of 4-methyl-5-beta-hydroxyethylthiazole (THZ).
  Evidence for the pathway: by sequence model

Sub-pathway: thiamine phosphate from 4-amino-2-methyl-5-diphosphomethylpyrimidine and 4-methyl-5-(2-phosphoethyl)-thiazole
Step 1 of 1: Thiamine-phosphate synthase, gene thiE (Msm_0917), UniProt A5ULP4, EC 2.5.1.3
  2-[(2R,5Z)-2-carboxy-4-methylthiazol-5(2H)-ylidene]ethyl phosphate + 4-amino-2-methyl-5-(diphosphooxymethyl)pyrimidine + 2 H(+) = thiamine phosphate + CO2 + diphosphate [RHEA:47844]
  2-(2-carboxy-4-methylthiazol-5-yl)ethyl phosphate + 4-amino-2-methyl-5-(diphosphooxymethyl)pyrimidine + 2 H(+) = thiamine phosphate + CO2 + diphosphate [RHEA:47848]
  4-methyl-5-(2-phosphooxyethyl)-thiazole + 4-amino-2-methyl-5-(diphosphooxymethyl)pyrimidine + H(+) = thiamine phosphate + diphosphate [RHEA:22328]
  Cofactors: Mg(2+)
  Function: Condenses 4-methyl-5-(beta-hydroxyethyl)thiazole monophosphate (THZ-P) and 2-methyl-4-amino-5-hydroxymethyl pyrimidine pyrophosphate (HMP-PP) to form thiamine monophosphate (TMP).
  Evidence for the pathway: by sequence model

Pathway: thiamine diphosphate biosynthesis (cofactor biosynthesis) in Methanobrevibacter smithii (strain ATCC 35061 / DSM 861 / OCM 144 / PS).
